Reaction: GDP + D-Man-beta-(1->4)-GlcA-beta-(1->2)-D-Man-alpha-(1->3)-D-Glc-beta-(1->4)-D-Glc-alpha-PP-Und + H(+) = GDP-alpha-D-mannose + beta-D-GlcA-(1->2)-alpha-D-Man-(1->3)-beta-D-Glc-(1->4)-alpha-D-Glc-1-diphospho-ditrans,octacis-undecaprenol
Mass and charge balanced.
Compounds:
- GDP (MNXM1103285; chebi:58189), C10H12N5O11P2, charge -3, SMILES NC1=NC2=C(N=CN2[C@@H]2O[C@H](COP(=O)([O-])OP(=O)([O-])[O-])[C@@H](O)[C@H]2O)C(=O)N1
- D-Man-beta-(1->4)-GlcA-beta-(1->2)-D-Man-alpha-(1->3)-D-Glc-beta-(1->4)-D-Glc-alpha-PP-Und (MNXM1371555; metacycM:CPD-12772), C85H137O33P2, charge -3, SMILES C/C=C(/C)CC/C=C(/C)CC/C=C(/C)CC/C=C(/C)CC/C=C(/C)CC/C=C(/C)CC/C=C(/C)CC/C=C(/C)CC/C=C(\C)CC/C=C(\C)CC/C=C(\C)COP(=O)([O-])OP(=O)([O-])O[C@H]1O[C@H](CO)[C@@H](O[C@@H]2O[C@H](CO)[C@@H](O)[C@H](O[C@H]3O[C@H](CO)[C@@H](O)[C@H](O)[C@@H]3O[C@@H]3O[C@H](C(=O)[O-])[C@@H](O[C@@H]4O[C@H](CO)[C@@H](O)[C@H](O)[C@@H]4O)[C@H](O)[C@H]3O)[C@H]2O)[C@H](O)[C@H]1O
- H(+) (MNXM1; mnx:PROTON), H, charge 1, SMILES [H+]
- GDP-alpha-D-mannose (MNXM1104188; chebi:57527), C16H23N5O16P2, charge -2, SMILES NC1=NC2=C(N=CN2[C@@H]2O[C@H](COP(=O)([O-])OP(=O)([O-])O[C@H]3O[C@H](CO)[C@@H](O)[C@H](O)[C@@H]3O)[C@@H](O)[C@H]2O)C(=O)N1
- beta-D-GlcA-(1->2)-alpha-D-Man-(1->3)-beta-D-Glc-(1->4)-alpha-D-Glc-1-diphospho-ditrans,octacis-undecaprenol (MNXM733649; metacycM:CPD-12771), C79H127O28P2, charge -3, SMILES C/C=C(/C)CC/C=C(/C)CC/C=C(/C)CC/C=C(/C)CC/C=C(/C)CC/C=C(/C)CC/C=C(/C)CC/C=C(/C)CC/C=C(\C)CC/C=C(\C)CC/C=C(\C)COP(=O)([O-])OP(=O)([O-])O[C@H]1O[C@H](CO)[C@@H](O[C@@H]2O[C@H](CO)[C@@H](O)[C@H](O[C@H]3O[C@H](CO)[C@@H](O)[C@H](O)[C@@H]3O[C@@H]3O[C@H](C(=O)[O-])[C@@H](O)[C@H](O)[C@H]3O)[C@H]2O)[C@H](O)[C@H]1O

The same reaction in each source database:
- MetaCyc: GDP-alpha-D-mannose + beta-D-GlcA-(1->2)-alpha-D-Man-(1->3)-beta-D-Glc-(1->4)-alpha-D-Glc-1-diphospho-ditrans,octacis-undecaprenol => GDP + D-Man-beta-(1->4)-GlcA-beta-(1->2)-D-Man-alpha-(1->3)-D-Glc-beta-(1->4)-D-Glc-alpha-PP-Und + H+

Names: GlcA-beta-(1->2)-D-Man-alpha-(1->3)-D-Glc-beta-(1->4)-D-Glc-alpha-1-diphospho-ditrans,octacis-undecaprenol 4-beta-mannosyltransferase
EC numbers: 2.4.1.251 (GlcA-beta-(1->2)-D-Man-alpha-(1->3)-D-Glc-beta-(1->4)-D-Glc-alpha-1-diphospho-ditrans,octacis-undecaprenol 4-beta-mannosyltransferase)
Source identifiers: MetaCyc RXN-11789
MetaNetX MNXR198045
